Organism: Beauveria bassiana 992.05
Core enzymes: PKS-NRPS

Genes, in cluster order
- dmbA (ADN43682.1; 508 aa, +): cytochrome P450 monooxygenase DMBA
- dmbB (ADN43683.1; 539 aa, -): cytochrome P450 monooxygenase DMBB
- dmbC (ADN43684.1; 389 aa, -): trans-acting enoylreductase DMBC
- dmbS (ADN43685.1; 4176 aa, +): polyketide synthase-nonribosomal peptide synthetase DMBS

References: PMID 21899331, doi:10.1021/ja206914q

The cluster makes desmethylbassianin (FunBGCs FBGC00596).